Reaction: malonaldehyde + NADP(+) + H2O = 3-oxopropanoate + 2 H(+) + NADPH
Mass and charge balanced.
Compounds:
- malonaldehyde (MNXM1108374; chebi:566274), C3H4O2, charge 0, SMILES O=CCC=O
- NADP(+) (MNXM5; chebi:58349), C21H25N7O17P3, charge -3, SMILES NC(=O)C1=CC=C[N+]([C@@H]2O[C@H](COP(=O)([O-])OP(=O)([O-])OC[C@H]3O[C@@H](N4C=NC5=C4N=CN=C5N)[C@H](OP(=O)([O-])[O-])[C@@H]3O)[C@@H](O)[C@H]2O)=C1
- H2O (WATER; mnx:WATER), H2O, charge 0, SMILES [H]O[H]
- 3-oxopropanoate (MNXM1368841; chebi:33190), C3H3O3, charge -1, SMILES O=CCC(=O)[O-]
- H(+) (MNXM1; mnx:PROTON), H, charge 1, SMILES [H+]
- NADPH (MNXM738702; chebi:57783), C21H26N7O17P3, charge -4, SMILES NC(=O)C1=CN([C@@H]2O[C@H](COP(=O)([O-])OP(=O)([O-])OC[C@H]3O[C@@H](N4C=NC5=C4N=CN=C5N)[C@H](OP(=O)([O-])[O-])[C@@H]3O)[C@@H](O)[C@H]2O)C=CC1

The same reaction in each source database:
- SABIO-RK: H2O + NADP+ + Malondialdehyde = H+ + NADPH + 3-Oxopropanoate

Names: aldehyde dehydrogenase [NAD(P)(+)]
EC numbers: 1.2.1.5 (aldehyde dehydrogenase [NAD(P)(+)])
Source identifiers: SABIO-RK 7326
MetaNetX MNXR141748
